Regulator: PHF10 (PHD finger protein 10)
Species: Homo sapiens
Database: CollecTRI2
Regulator class: transcription cofactor
Content: signed links from curated resources and from text mining of abstracts (ExTRI2); counts in brackets are statements of an increase or a decrease

Repressed targets (1):
- CASP3 (caspase 3): ExTRI2, TRRUST, NTNU Curated (0 up, 5 down); PMID 20530714

Targets with no sign in the literature, given a positive sign by the database's default rules (1):
- S100A4 (S100 calcium binding protein A4): ExTRI2; PMID 27193724
